Dmac2l (MGI:MGI:1915305)
Organism: Mus musculus
Type: Gene Ontology causal activity model

Other statements:
- Dmac2l (located in mitochondrion (part of brain)) [high throughput direct assay: PMID 14651853]
- Dmac2l (located in mitochondrion (part of liver)) [high throughput direct assay: PMID 14651853]
- Dmac2l (located in mitochondrion (part of metanephros)) [high throughput direct assay: PMID 14651853]
- Dmac2l (located in mitochondrion) [high throughput direct assay: PMID 18614015]